Processing of APP to form AB peptide
Role of Endosomes and Lysosomes in Human Disease. Frederick R. Maxfield. Cold Spring Harb Perspect Biol. 2014 May;6(5):a016931. PMC3996470, Figure 3

Processing of APP to form Aβ peptide. APP is secreted by a constitutive secretory pathway from the Golgi. While on the plasma membrane, APP can be cleaved by α-secretases in the middle of the Aβ peptide region, thus preventing formation of Aβ peptide. APP is internalized by clathrin-mediated endocytosis. In the early endosome system, probably in the ERC, APP can be cleaved by BACE1 to release the amino-terminal domain into the lumen of the endosome. The carboxy-terminal transmembrane fragment can be cleaved by the γ-secretase within the transmembrane segment, perhaps after retrograde transport back to the TGN. The amyloidogenic Aβ peptide is released into the lumen of the organelles. As discussed in the text, these various steps of proteolytic processing may take place in several different organelles because APP and the various enzymes are found throughout the secretory and endocytic pathways.
